# Glutaryl-CoA dehydrogenase, mitochondrial (GCDH, UniProt Q92947)

Organism: Homo sapiens
Cofactors: FAD
EC: 1.3.8.6
Copies in the complex: 4

## Function
Catalyzes the oxidative decarboxylation of glutaryl-CoA to crotonyl-CoA and CO(2) in the degradative pathway of L-lysine, L-hydroxylysine, and L-tryptophan metabolism. It uses electron transfer flavoprotein as its electron acceptor. Isoform Short is inactive.

## Reactions catalysed
Glutaryl-CoA => Crotonoyl-CoA + Carbon dioxide
Glutaryl-CoA + electron-transfer flavoprotein => Crotonoyl-CoA + Reduced electron-transfer flavoprotein + Carbon dioxide